EC 5.4.3.7: leucine 2,3-aminomutase

Class: Isomerases (EC 5.-.-.-) > Intramolecular transferases (EC 5.4.-.-) > Transferring amino groups (EC 5.4.3.-)
Reaction catalysed:
- L-leucine = (3R)-beta-leucine
Rhea reactions: L-leucine = (3R)-beta-leucine (RHEA:10284)
